TRNA-queuosine biosynthesis in Shewanella baltica (strain OS185)

Class: tRNA modification

Member: S-adenosylmethionine:tRNA ribosyltransferase-isomerase, gene queA (Shew185_2808), UniProt A6WQ53, EC 2.4.99.17
  7-aminomethyl-7-carbaguanosine(34) in tRNA + S-adenosyl-L-methionine = epoxyqueuosine(34) in tRNA + adenine + L-methionine + 2 H(+) [RHEA:32155]
  Location: Cytoplasm
  Function: Transfers and isomerizes the ribose moiety from AdoMet to the 7-aminomethyl group of 7-deazaguanine (preQ1-tRNA) to give epoxyqueuosine (oQ-tRNA).
  Evidence for the pathway: by sequence model
Member: Queuine tRNA-ribosyltransferase, gene tgt (Shew185_2807), UniProt A6WQ52, EC 2.4.2.29
  7-aminomethyl-7-carbaguanine + guanosine(34) in tRNA = 7-aminomethyl-7-carbaguanosine(34) in tRNA + guanine [RHEA:24104]
  Cofactors: Zn(2+)
  Function: Catalyzes the base-exchange of a guanine (G) residue with the queuine precursor 7-aminomethyl-7-deazaguanine (PreQ1) at position 34 (anticodon wobble position) in tRNAs with GU(N) anticodons (tRNA-Asp, -Asn, -His and -Tyr). Catalysis occurs through a double-displacement mechanism. The nucleophile active site attacks the C1' of nucleotide 34 to detach the guanine base from the RNA, forming a covalent enzyme-RNA intermediate. The proton acceptor active site deprotonates the incoming PreQ1, allowing a nucleophilic attack on the C1' of the ribose to form the product. After dissociation, two additional enzymatic reactions on the tRNA convert PreQ1 to queuine (Q), resulting in the hypermodified nucleoside queuosine (7-(((4,5-cis-dihydroxy-2-cyclopenten-1-yl)amino)methyl)-7-deazaguanosine).
  Evidence for the pathway: by sequence model
